MNXR155035: Octadecanoyl-l-carnitine:carnitine antiport (Cytosol to mitochondira)

Reaction: O-octadecanoyl-(R)-carnitine [side 1] + (R)-carnitine [side 2] = O-octadecanoyl-(R)-carnitine [side 2] + (R)-carnitine [side 1]
Mass and charge balanced. Transport between compartments.
Compounds:
- O-octadecanoyl-(R)-carnitine (MNXM1104916; chebi:84644), C25H49NO4, charge 0, SMILES CCCCCCCCCCCCCCCCCC(=O)O[C@H](CC(=O)[O-])C[N+](C)(C)C
- (R)-carnitine (MNXM1105737; chebi:16347), C7H15NO3, charge 0, SMILES C[N+](C)(C)C[C@H](O)CC(=O)[O-]

The same reaction in each source database:
- BiGG CARN180t_m (Octadecanoyl-l-carnitine:carnitine antiport (Cytosol to mitochondira)): L-Carnitine [cytosol] + Stearoylcarnitine [mitochondrion] = L-Carnitine [mitochondrion] + Stearoylcarnitine [cytosol]
- BiGG HMR_2817 (HMR 2817): Stearoylcarnitine [cytosol] + L-Carnitine [endoplasmic reticulum] = L-Carnitine [cytosol] + Stearoylcarnitine [endoplasmic reticulum]
